# CDC50/LEM3
Organism: Homo sapiens
Source: UniProt family, family

Members (3):
TMEM30A, TMEM30B, TMEM30CP